Mycotoxin biosynthesis in Alternaria brassicicola (Dark leaf spot agent)

Class: Mycotoxin biosynthesis

Member: Fusicoccadiene C-8 hydroxylase, gene bsc1, UniProt D1MX85, EC 1.-.-.-
  Cofactors: heme
  Location: Membrane; Single-pass membrane protein
  Function: Cytochrome P450 monooxygenase; part of the gene cluster that mediates the biosynthesis of the diterpene glucoside brassicicene C (PubMed:19097780, PubMed:19700326). In the first step of the brassicicene C biosynthesis, the bifunctional diterpene synthase bsc8 that possesses both prenyl transferase and terpene cyclase activity, converts isopentenyl diphosphate and dimethylallyl diphosphate into geranylgeranyl diphosphate (GGDP) that is further converted into fusicocca-2,10(14)-diene, the first precursor for brassicicene C (PubMed:19097780). Fusicocca-2,10(14)-diene is then substrate of cytochrome P450 monooxygenase bsc1 for hydroxylation at the C-8 position (PubMed:19700326). Oxidation at C-16 position to aldehyde is then catalyzed by the cytochrome P450 monooyxygenase bsc7, yielding fusicocca-2,10(14)-diene-8-beta,16-diol (PubMed:19700326). Follows the isomerization of the double bond and reduction of aldehyde to alcohol catalyzed by the short-chain dehydrogenase/reductase bsc3 to yield the diol compound fusicocca-1,10(14)-diene-8 beta,16-diol (Probable). The next step is the oxidation at the C-3 position of fusicocca-2,10(14)-diene-8-beta,16-diol catalyzed by the alpha-ketoglutarate dependent dioxygenase bsc9, to produce a triol compound (PubMed:21299202). Methylation of the hydroxy group at position 16 is performed by the methyltransferase bsc6 (PubMed:19097780). 16-O-methylation is followed by oxidation at the C-13 position to ketone and an alkyl shift of the methyl group leads to brassicicene C (Probable). Although the probable acetyltransferase bsc4 is included in the gene cluster, no acetylation reactions are necessary for brassicicene C biosynthesis. However, the fact that brassicicene E, which is a structurally related compound having an acetoxy group at position 12, was previously isolated from another strain of A.brassicicola suggests that the ATCC 96836 strain might also produce a small amount of brassicicene E (Probable).
  Evidence for the pathway: experimental (PMID:19700326)
Member: Cytochrome P450 monooxygenase bsc11, gene bsc11, UniProt D1MX89, EC 1.-.-.-
  Cofactors: heme
  Location: Membrane; Single-pass membrane protein
  Function: Cytochrome P450 monooxygenase; part of the gene cluster that mediates the biosynthesis of the diterpene glucoside brassicicene C (PubMed:19097780). In the first step of the brassicicene C biosynthesis, the bifunctional diterpene synthase bsc8 that possesses both prenyl transferase and terpene cyclase activity, converts isopentenyl diphosphate and dimethylallyl diphosphate into geranylgeranyl diphosphate (GGDP) that is further converted into fusicocca-2,10(14)-diene, the first precursor for brassicicene C (PubMed:19097780). Fusicocca-2,10(14)-diene is then substrate of cytochrome P450 monooxygenase bsc1 for hydroxylation at the C-8 position (PubMed:19700326). Oxidation at C-16 position to aldehyde is then catalyzed by the cytochrome P450 monooyxygenase bsc7, yielding fusicocca-2,10(14)-diene-8-beta,16-diol (PubMed:19700326). Follows the isomerization of the double bond and reduction of aldehyde to alcohol catalyzed by the short-chain dehydrogenase/reductase bsc3 to yield the diol compound fusicocca-1,10(14)-diene-8 beta,16-diol (Probable). The next step is the oxidation at the C-3 position of fusicocca-2,10(14)-diene-8-beta,16-diol catalyzed by the alpha-ketoglutarate dependent dioxygenase bsc9, to produce a triol compound (PubMed:21299202). Methylation of the hydroxy group at position 16 is performed by the methyltransferase bsc6 (PubMed:19097780). 16-O-methylation is followed by oxidation at the C-13 position to ketone and an alkyl shift of the methyl group leads to brassicicene C (Probable). Although the probable acetyltransferase bsc4 is included in the gene cluster, no acetylation reactions are necessary for brassicicene C biosynthesis. However, the fact that brassicicene E, which is a structurally related compound having an acetoxy group at position 12, was previously isolated from another strain of A.brassicicola suggests that the ATCC 96836 strain might also produce a small amount of brassicicene E (Probable).
  Evidence for the pathway: curator inference (PMID:19700326)
Member: Cytochrome P450 monooxygenase bsc2, gene bsc2, UniProt D1MX86, EC 1.-.-.-
  Cofactors: heme
  Location: Membrane; Single-pass membrane protein
  Function: Cytochrome P450 monooxygenase; part of the gene cluster that mediates the biosynthesis of the diterpene glucoside brassicicene C (PubMed:19097780). In the first step of the brassicicene C biosynthesis, the bifunctional diterpene synthase bsc8 that possesses both prenyl transferase and terpene cyclase activity, converts isopentenyl diphosphate and dimethylallyl diphosphate into geranylgeranyl diphosphate (GGDP) that is further converted into fusicocca-2,10(14)-diene, the first precursor for brassicicene C (PubMed:19097780). Fusicocca-2,10(14)-diene is then substrate of cytochrome P450 monooxygenase bsc1 for hydroxylation at the C-8 position (PubMed:19700326). Oxidation at C-16 position to aldehyde is then catalyzed by the cytochrome P450 monooyxygenase bsc7, yielding fusicocca-2,10(14)-diene-8-beta,16-diol (PubMed:19700326). Follows the isomerization of the double bond and reduction of aldehyde to alcohol catalyzed by the short-chain dehydrogenase/reductase bsc3 to yield the diol compound fusicocca-1,10(14)-diene-8 beta,16-diol (Probable). The next step is the oxidation at the C-3 position of fusicocca-2,10(14)-diene-8-beta,16-diol catalyzed by the alpha-ketoglutarate dependent dioxygenase bsc9, to produce a triol compound (PubMed:21299202). Methylation of the hydroxy group at position 16 is performed by the methyltransferase bsc6 (PubMed:19097780). 16-O-methylation is followed by oxidation at the C-13 position to ketone and an alkyl shift of the methyl group leads to brassicicene C (Probable). Although the probable acetyltransferase bsc4 is included in the gene cluster, no acetylation reactions are necessary for brassicicene C biosynthesis. However, the fact that brassicicene E, which is a structurally related compound having an acetoxy group at position 12, was previously isolated from another strain of A.brassicicola suggests that the ATCC 96836 strain might also produce a small amount of brassicicene E (Probable).
  Evidence for the pathway: curator inference (PMID:19700326)
Member: Short-chain dehydrogenase/reductase bsc3, gene bsc3, UniProt E0D7H5, EC 1.-.-.-
  Function: Short-chain dehydrogenase/reductase; part of the gene cluster that mediates the biosynthesis of the diterpene glucoside brassicicene C (PubMed:19097780). In the first step of the brassicicene C biosynthesis, the bifunctional diterpene synthase bsc8 that possesses both prenyl transferase and terpene cyclase activity, converts isopentenyl diphosphate and dimethylallyl diphosphate into geranylgeranyl diphosphate (GGDP) that is further converted into fusicocca-2,10(14)-diene, the first precursor for brassicicene C (PubMed:19097780). Fusicocca-2,10(14)-diene is then substrate of cytochrome P450 monooxygenase bsc1 for hydroxylation at the C-8 position (PubMed:19700326). Oxidation at C-16 position to aldehyde is then catalyzed by the cytochrome P450 monooyxygenase bsc7, yielding fusicocca-2,10(14)-diene-8-beta,16-diol (PubMed:19700326). Follows the isomerization of the double bond and reduction of aldehyde to alcohol catalyzed by the short-chain dehydrogenase/reductase bsc3 to yield the diol compound fusicocca-1,10(14)-diene-8 beta,16-diol (Probable). The next step is the oxidation at the C-3 position of fusicocca-2,10(14)-diene-8-beta,16-diol catalyzed by the alpha-ketoglutarate dependent dioxygenase bsc9, to produce a triol compound (PubMed:21299202). Methylation of the hydroxy group at position 16 is performed by the methyltransferase bsc6 (PubMed:19097780). 16-O-methylation is followed by oxidation at the C-13 position to ketone and an alkyl shift of the methyl group leads to brassicicene C (Probable). Although the probable acetyltransferase bsc4 is included in the gene cluster, no acetylation reactions are necessary for brassicicene C biosynthesis. However, the fact that brassicicene E, which is a structurally related compound having an acetoxy group at position 12, was previously isolated from another strain of A.brassicicola suggests that the ATCC 96836 strain might also produce a small amount of brassicicene E (Probable).
  Evidence for the pathway: curator inference (PMID:19097780)
Member: Cytochrome P450 monooxygenase bsc5, gene bsc5, UniProt D1MX87, EC 1.-.-.-
  Cofactors: heme
  Location: Membrane; Single-pass membrane protein
  Function: Cytochrome P450 monooxygenase; part of the gene cluster that mediates the biosynthesis of the diterpene glucoside brassicicene C (PubMed:19097780). In the first step of the brassicicene C biosynthesis, the bifunctional diterpene synthase bsc8 that possesses both prenyl transferase and terpene cyclase activity, converts isopentenyl diphosphate and dimethylallyl diphosphate into geranylgeranyl diphosphate (GGDP) that is further converted into fusicocca-2,10(14)-diene, the first precursor for brassicicene C (PubMed:19097780). Fusicocca-2,10(14)-diene is then substrate of cytochrome P450 monooxygenase bsc1 for hydroxylation at the C-8 position (PubMed:19700326). Oxidation at C-16 position to aldehyde is then catalyzed by the cytochrome P450 monooyxygenase bsc7, yielding fusicocca-2,10(14)-diene-8-beta,16-diol (PubMed:19700326). Follows the isomerization of the double bond and reduction of aldehyde to alcohol catalyzed by the short-chain dehydrogenase/reductase bsc3 to yield the diol compound fusicocca-1,10(14)-diene-8 beta,16-diol (Probable). The next step is the oxidation at the C-3 position of fusicocca-2,10(14)-diene-8-beta,16-diol catalyzed by the alpha-ketoglutarate dependent dioxygenase bsc9, to produce a triol compound (PubMed:21299202). Methylation of the hydroxy group at position 16 is performed by the methyltransferase bsc6 (PubMed:19097780). 16-O-methylation is followed by oxidation at the C-13 position to ketone and an alkyl shift of the methyl group leads to brassicicene C (Probable). Although the probable acetyltransferase bsc4 is included in the gene cluster, no acetylation reactions are necessary for brassicicene C biosynthesis. However, the fact that brassicicene E, which is a structurally related compound having an acetoxy group at position 12, was previously isolated from another strain of A.brassicicola suggests that the ATCC 96836 strain might also produce a small amount of brassicicene E (Probable).
  Evidence for the pathway: curator inference (PMID:19700326)
Member: 16-O-methyltransferase bsc6, gene bsc6, UniProt C9K2Q2, EC 2.1.1.-
  Cofactors: S-adenosyl-L-methionine
  Function: 16-O-methyltransferase; part of the gene cluster that mediates the biosynthesis of the diterpene glucoside brassicicene C (PubMed:19097780). In the first step of the brassicicene C biosynthesis, the bifunctional diterpene synthase bsc8 that possesses both prenyl transferase and terpene cyclase activity, converts isopentenyl diphosphate and dimethylallyl diphosphate into geranylgeranyl diphosphate (GGDP) that is further converted into fusicocca-2,10(14)-diene, the first precursor for brassicicene C (PubMed:19097780). Fusicocca-2,10(14)-diene is then substrate of cytochrome P450 monooxygenase bsc1 for hydroxylation at the C-8 position (PubMed:19700326). Oxidation at C-16 position to aldehyde is then catalyzed by the cytochrome P450 monooyxygenase bsc7, yielding fusicocca-2,10(14)-diene-8-beta,16-diol (PubMed:19700326). Follows the isomerization of the double bond and reduction of aldehyde to alcohol catalyzed by the short-chain dehydrogenase/reductase bsc3 to yield the diol compound fusicocca-1,10(14)-diene-8 beta,16-diol (Probable). The next step is the oxidation at the C-3 position of fusicocca-2,10(14)-diene-8-beta,16-diol catalyzed by the alpha-ketoglutarate dependent dioxygenase bsc9, to produce a triol compound (PubMed:21299202). Methylation of the hydroxy group at position 16 is performed by the methyltransferase bsc6 (PubMed:19097780). 16-O-methylation is followed by oxidation at the C-13 position to ketone and an alkyl shift of the methyl group leads to brassicicene C (Probable). Although the probable acetyltransferase bsc4 is included in the gene cluster, no acetylation reactions are necessary for brassicicene C biosynthesis. However, the fact that brassicicene E, which is a structurally related compound having an acetoxy group at position 12, was previously isolated from another strain of A.brassicicola suggests that the ATCC 96836 strain might also produce a small amount of brassicicene E (Probable).
  Evidence for the pathway: experimental (PMID:19097780)
Member: Fusicoccadiene 8-ol C-16 hydroxylase, gene bsc7, UniProt D1MX88, EC 1.-.-.-
  Cofactors: heme
  Location: Membrane; Single-pass membrane protein
  Function: Cytochrome P450 monooxygenase; part of the gene cluster that mediates the biosynthesis of the diterpene glucoside brassicicene C (PubMed:19097780). In the first step of the brassicicene C biosynthesis, the bifunctional diterpene synthase bsc8 that possesses both prenyl transferase and terpene cyclase activity, converts isopentenyl diphosphate and dimethylallyl diphosphate into geranylgeranyl diphosphate (GGDP) that is further converted into fusicocca-2,10(14)-diene, the first precursor for brassicicene C (PubMed:19097780). Fusicocca-2,10(14)-diene is then substrate of cytochrome P450 monooxygenase bsc1 for hydroxylation at the C-8 position (PubMed:19700326). Oxidation at C-16 position to aldehyde is then catalyzed by the cytochrome P450 monooyxygenase bsc7, yielding fusicocca-2,10(14)-diene-8-beta,16-diol (PubMed:19700326). Follows the isomerization of the double bond and reduction of aldehyde to alcohol catalyzed by the short-chain dehydrogenase/reductase bsc3 to yield the diol compound fusicocca-1,10(14)-diene-8 beta,16-diol (Probable). The next step is the oxidation at the C-3 position of fusicocca-2,10(14)-diene-8-beta,16-diol catalyzed by the alpha-ketoglutarate dependent dioxygenase bsc9, to produce a triol compound (PubMed:21299202). Methylation of the hydroxy group at position 16 is performed by the methyltransferase bsc6 (PubMed:19097780). 16-O-methylation is followed by oxidation at the C-13 position to ketone and an alkyl shift of the methyl group leads to brassicicene C (Probable). Although the probable acetyltransferase bsc4 is included in the gene cluster, no acetylation reactions are necessary for brassicicene C biosynthesis. However, the fact that brassicicene E, which is a structurally related compound having an acetoxy group at position 12, was previously isolated from another strain of A.brassicicola suggests that the ATCC 96836 strain might also produce a small amount of brassicicene E (Probable).
  Evidence for the pathway: experimental (PMID:19700326)
Member: Alpha-ketoglutarate-dependent dioxygenase bsc9, gene bsc7, UniProt D7UTD1, EC 1.14.11.-
  Cofactors: Fe(2+)
  Function: Alpha-ketoglutarate dependent dioxygenase; part of the gene cluster that mediates the biosynthesis of the diterpene glucoside brassicicene C (PubMed:21299202). In the first step of the brassicicene C biosynthesis, the bifunctional diterpene synthase bsc8 that possesses both prenyl transferase and terpene cyclase activity, converts isopentenyl diphosphate and dimethylallyl diphosphate into geranylgeranyl diphosphate (GGDP) that is further converted into fusicocca-2,10(14)-diene, the first precursor for brassicicene C (PubMed:19097780). Fusicocca-2,10(14)-diene is then substrate of cytochrome P450 monooxygenase bsc1 for hydroxylation at the C-8 position (PubMed:19700326). Oxidation at C-16 position to aldehyde is then catalyzed by the cytochrome P450 monooyxygenase bsc7, yielding fusicocca-2,10(14)-diene-8-beta,16-diol (PubMed:19700326). Follows the isomerization of the double bond and reduction of aldehyde to alcohol catalyzed by the short-chain dehydrogenase/reductase bsc3 to yield the diol compound fusicocca-1,10(14)-diene-8 beta,16-diol (Probable). The next step is the oxidation at the C-3 position of fusicocca-2,10(14)-diene-8-beta,16-diol catalyzed by the alpha-ketoglutarate dependent dioxygenase bsc9, to produce a triol compound (PubMed:21299202). Methylation of the hydroxy group at position 16 is performed by the methyltransferase bsc6 (PubMed:19097780). 16-O-methylation is followed by oxidation at the C-13 position to ketone and an alkyl shift of the methyl group leads to brassicicene C (Probable). Although the probable acetyltransferase bsc4 is included in the gene cluster, no acetylation reactions are necessary for brassicicene C biosynthesis. However, the fact that brassicicene E, which is a structurally related compound having an acetoxy group at position 12, was previously isolated from another strain of A.brassicicola suggests that the ATCC 96836 strain might also produce a small amount of brassicicene E (Probable).
  Evidence for the pathway: experimental (PMID:21299202)
Member: Fusicoccadiene synthase, gene bsc8, UniProt C9K2Q3, EC 4.2.3.43, 2.5.1.29
  geranylgeranyl diphosphate = fusicocca-2,10(14)-diene + diphosphate [RHEA:26245] PMID:19097780
  isopentenyl diphosphate + (2E,6E)-farnesyl diphosphate = (2E,6E,10E)-geranylgeranyl diphosphate + diphosphate [RHEA:17653] PMID:19097780
  Function: Multifunctional diterpene synthase; part of the gene cluster that mediates the biosynthesis of the diterpene glucoside brassicicene C (PubMed:19097780). In the first step of the brassicicene C biosynthesis, the bifunctional diterpene synthase bsc8 that possesses both prenyl transferase and terpene cyclase activity, converts isopentenyl diphosphate and dimethylallyl diphosphate into geranylgeranyl diphosphate (GGDP) that is further converted into fusicocca-2,10(14)-diene, the first precursor for brassicicene C (PubMed:19097780). Fusicocca-2,10(14)-diene is then substrate of cytochrome P450 monooxygenase bsc1 for hydroxylation at the C-8 position (PubMed:19700326). Oxidation at C-16 position to aldehyde is then catalyzed by the cytochrome P450 monooyxygenase bsc7, yielding fusicocca-2,10(14)-diene-8-beta,16-diol (PubMed:19700326). Follows the isomerization of the double bond and reduction of aldehyde to alcohol catalyzed by the short-chain dehydrogenase/reductase bsc3 to yield the diol compound fusicocca-1,10(14)-diene-8 beta,16-diol (Probable). The next step is the oxidation at the C-3 position of fusicocca-2,10(14)-diene-8-beta,16-diol catalyzed by the alpha-ketoglutarate dependent dioxygenase bsc9, to produce a triol compound (PubMed:21299202). Methylation of the hydroxy group at position 16 is performed by the methyltransferase bsc6 (PubMed:19097780). 16-O-methylation is followed by oxidation at the C-13 position to ketone and an alkyl shift of the methyl group leads to brassicicene C (Probable). Although the probable acetyltransferase bsc4 is included in the gene cluster, no acetylation reactions are necessary for brassicicene C biosynthesis. However, the fact that brassicicene E, which is a structurally related compound having an acetoxy group at position 12, was previously isolated from another strain of A.brassicicola suggests that the ATCC 96836 strain might also produce a small amount of brassicicene E (Probable).
  Evidence for the pathway: experimental (PMID:19097780)
